Reaction: Reduced acceptor (MNXM1102419) + iminoarginine (MNXM145856) = D-arginine (MNXM1552) + Acceptor (MNXM8975)
Not balanced or not checked.
Compounds:
- Reduced acceptor (MNXM1102419; keggC:C00030)
- iminoarginine (MNXM145856; chebi:83439), C6H13N4O2, charge 1, SMILES NC(=[NH2+])NCCCC(=[NH2+])C(=O)[O-]
- D-arginine (MNXM1552; chebi:32689), C6H15N4O2, charge 1, SMILES NC(=[NH2+])NCCC[C@@H]([NH3+])C(=O)[O-]
- Acceptor (MNXM8975; keggC:C00028)

The same reaction in each source database:
- KEGG: D-Arginine + Acceptor <=> Iminoarginine + Reduced acceptor

Names: D-arginine dehydrogenase
EC numbers: 1.4.99.6 (D-arginine dehydrogenase)
Source identifiers: KEGG R11016
MetaNetX MNXR114320
